# ykkC-yxkD regulon

Organism: Bacillus subtilis subsp. subtilis str. 168
Source: RegPrecise 3
Regulator type: RNA regulatory element
Size: 3 genes in 2 operons
Method: comparative genomics reconstruction; positions are relative to the first gene's start codon

Regulated operons:
- ykkC-ykkD. Element: GTAAAGTTTTCTAGG... at -188 (score 97.1). Genes: ykkC (BSU13090): Quaternary ammonium compound-resistance protein sugE; ykkD (BSU13100): Quaternary ammonium compound-resistance protein sugE.
- yxkD. Element: AACAGTGGTTTTCTA... at -180 (score 73.7). Genes: yxkD (BSU38840): Membrane protein, putative.

Biological process: Multidrug resistance
Regulator family: RF00442
Regulog: ykkC-yxkD - Bacillales
